# Sensor protein kdpD (kdpD, b0695, UniProt P21865)

Organism: Escherichia coli K-12 MG1655
EC: 2.7.13.3
Location: Cell inner membrane; Multi-pass membrane protein
General function: Signal transduction mechanisms
Specific function: Member of the two-component regulatory system kdpD/kdpE involved in the regulation of the kdp operon. KdpD may function as a membrane-associated protein kinase that phosphorylates kdpE in response to environmental signals

## Reactions
Adenosine triphosphate + protein L-histidine => ADP + protein N-phospho-L-histidine

## Metabolites
Adenosine triphosphate; ADP

## Gene Ontology
Component: cell part; membrane
Function: adenyl nucleotide binding; adenyl ribonucleotide binding; ATP binding; binding; catalytic activity; kinase activity; molecular transducer activity; nucleoside binding; protein histidine kinase activity; protein kinase activity; purine nucleoside binding; signal transducer activity; transferase activity; transferase activity, transferring phosphorus-containing groups; two-component sensor activity
Process: biological regulation; cellular metabolic process; metabolic process; peptidyl-histidine phosphorylation; phosphate metabolic process; phosphorus metabolic process; phosphorylation; protein amino acid phosphorylation; regulation of biological process; regulation of cellular process; response to stimulus; response to stress; signal transduction; signal transmission; signaling process; two-component signal transduction system (phosphorelay)

## References
PMID 9278503, PMID 15919996, PMID 16738553, PMID 8905232, PMID 1532388, PMID 7499326